HIST1H2BD: innate immunity interactions
Curated in InnateDB. Organism: Homo sapiens.

- BMI1 interacts with HIST1H2BD (physical association). coimmunoprecipitation, epithelial cell, prostate gland, PMID 24457600; affinity chromatography technology, PMID 24457600